(3R)-hydroxy-(19Z,22Z,25Z,28Z)-tetratriacontatetraenoyl-CoA = (2E,19Z,22Z,25Z,28Z)-tetratriacontapentaenoyl-CoA + H2O
Rhea reaction RHEA:39399

Participants:
- (3R)-hydroxy-(19Z,22Z,25Z,28Z)-tetratriacontatetraenoyl-CoA [(3R,19Z,22Z,25Z,28Z)-3-hydroxytetratriacontatetraenoyl-CoA(4−)]: CHEBI:76435; formula C55H90N7O18P3S, charge -4; SMILES CCCCC/C=C\C/C=C\C/C=C\C/C=C\CCCCCCCCCCCCCCC[C@@H](O)CC(=O)SCCNC(=O)CCNC(=O)[C@H](O)C(C)(C)COP(=O)([O-])OP(=O)([O-])OC[C@H]1O[C@@H](n2cnc3c(N)ncnc32)[C@H](O)[C@@H]1OP(=O)([O-])[O-]
- (2E,19Z,22Z,25Z,28Z)-tetratriacontapentaenoyl-CoA [(2E,19Z,22Z,25Z,28Z)-tetratriacontapentaenoyl-CoA(4−)]: CHEBI:76436; formula C55H88N7O17P3S, charge -4; SMILES CCCCC/C=C\C/C=C\C/C=C\C/C=C\CCCCCCCCCCCCCCC/C=C/C(=O)SCCNC(=O)CCNC(=O)[C@H](O)C(C)(C)COP(=O)([O-])OP(=O)([O-])OC[C@H]1O[C@@H](n2cnc3c(N)ncnc32)[C@H](O)[C@@H]1OP(=O)([O-])[O-]
- H2O [water]: CHEBI:15377; formula H2O, charge 0; SMILES O
Reaction SMILES (left to right): CCCCC/C=C\C/C=C\C/C=C\C/C=C\CCCCCCCCCCCCCCC[C@@H](O)CC(=O)SCCNC(=O)CCNC(=O)[C@H](O)C(C)(C)COP(=O)([O-])OP(=O)([O-])OC[C@H]1O[C@@H](N2C=NC3=C2N=CN=C3N)[C@H](O)[C@@H]1OP(=O)([O-])[O-]>>CCCCC/C=C\C/C=C\C/C=C\C/C=C\CCCCCCCCCCCCCCC/C=C/C(=O)SCCNC(=O)CCNC(=O)[C@H](O)C(C)(C)COP(=O)([O-])OP(=O)([O-])OC[C@H]1O[C@@H](N2C=NC3=C2N=CN=C3N)[C@H](O)[C@@H]1OP(=O)([O-])[O-].[H]O[H]
Status: approved, chemically balanced.
Gene Ontology function: GO:0080023 (2E)-enoyl-CoA hydratase activity
Specific form of: a (3R)-3-hydroxyacyl-CoA = a (2E)-enoyl-CoA + H2O (RHEA:26526)

Literature: PMID:18554506
